Relations of Homo sapiens CA5A in HumanCyc, through Pathway Commons
The pairs below are inferred automatically from reactions and complexes. Any citations are for those, not for the pair itself.

CA5A catalyses a step that follows the step catalysed by ALDH6A1 [PMID 10947204]; SLC4A10; SLC4A5 [PMID 11788353]; SLC4A8 [PMID 11133997].
CA5A catalyses a step that precedes the step catalysed by BST1; CD38 [PMID 8253715]; DNM1; DNM1L; DNM2; DNM3; ENPP1; ENPP3; ENTPD1 [PMID 8529670, 8955160]; ENTPD3; ENTPD8; GAPDH; GCH1 [PMID 2500984, 8068008]; GGCX [PMID 9845520, 12475254]; LCMT2; LSG1; MTG1; NOCT [PMID 31147539]; NTPCR [PMID 17291528]; PAICS [PMID 2253271].
CA5A controls consumption of hydrogencarbonate [PMID 8356065, 9336012, 10409679, 10677517, 14611844, 16302824 and 1 more].
CA5A controls production of carbon dioxide [PMID 8356065, 9336012, 10409679, 10677517, 14611844, 16302824 and 1 more]; water [PMID 8356065, 9336012, 10409679, 10677517, 14611844, 16302824 and 1 more].